Reaction: PMF (MNXM01) [side 1] + Laminarin (MNXM1108368) [side 1] = PMF (MNXM01) [side 2] + Laminarin (MNXM1108368) [side 2]
Mass and charge balanced. Transport between compartments.
Compounds:
- PMF (MNXM01; mnx:PMF), H, charge 1, SMILES [H+]
- Laminarin (MNXM1108368; keggC:C00771), C18H32O16, charge 0, SMILES OC[C@H]1O[C@@H](O[C@@H]2[C@@H](O)[C@H](O[C@@H]3[C@@H](O)[C@@H](O)O[C@H](CO)[C@H]3O)O[C@H](CO)[C@H]2O)[C@H](O)[C@@H](O)[C@@H]1O

The same reaction in each source database:
- ModelSEED: H+ [outside] + Laminarin [outside] = H+ [inside] + Laminarin [inside]

Names: Laminarin transport via proton symport

Source identifiers: ModelSEED rxn12593
MetaNetX MNXR137106
